Reaction: NADP+ + Prostaglandin B2 <-> H+ + NADPH + (5Z,13E)-9,15-Dioxoprosta-5,8(12),13-trien-1-oic acid (SABIO-RK)

Homo sapiens: carbonyl reductase (NADPH) (EC 1.1.1.184), CBR3 (O75828). Source: Carbonyl reductase from human testis: purification and comparison with carbonyl reductase from human brain and rat testis (PMID 1540623).
  - Prostaglandin B2 + NADP+ => NADPH + H+ + (5Z,13E)-9,15-Dioxoprosta-5,8(12),13-trien-1-oic acid; tissue testis; rate law Michaelis-Menten; 30 °C; Km(Prostaglandin B2) 0.00014 M, concentration(NADPH) 0.0001 M
  - NADP+ + Prostaglandin B2 => NADPH + (5Z,13E)-9,15-Dioxoprosta-5,8(12),13-trien-1-oic acid + H+; tissue testis; rate law Michaelis-Menten; 30 °C; Km(Prostaglandin B2) 0.00039 M, concentration(NADPH) 0.0001 M
  - Prostaglandin B2 + NADP+ => H+ + (5Z,13E)-9,15-Dioxoprosta-5,8(12),13-trien-1-oic acid + NADPH; tissue testis; rate law Michaelis-Menten; 30 °C; Km(Prostaglandin B2) 0.00021 M, concentration(NADPH) 0.0001 M
  - NADP+ + Prostaglandin B2 => (5Z,13E)-9,15-Dioxoprosta-5,8(12),13-trien-1-oic acid + H+ + NADPH; tissue brain; rate law Michaelis-Menten; 30 °C; Km(Prostaglandin B2) 0.00016 M, concentration(NADPH) 0.0001 M
  - NADP+ + Prostaglandin B2 => NADPH + H+ + (5Z,13E)-9,15-Dioxoprosta-5,8(12),13-trien-1-oic acid; tissue brain; rate law Michaelis-Menten; 30 °C; concentration(NADPH) 0.0001 M, Km(Prostaglandin B2) 0.00033 M
  - NADP+ + Prostaglandin B2 => H+ + NADPH + (5Z,13E)-9,15-Dioxoprosta-5,8(12),13-trien-1-oic acid; tissue brain; rate law Michaelis-Menten; 30 °C; concentration(NADPH) 0.0001 M, Km(Prostaglandin B2) 0.00051 M